LRRK2’s potential involvement in pre- and post-synaptic pathways
A Critical LRRK at the Synapse? The Neurobiological Function and Pathophysiological Dysfunction of LRRK2. Naila Kuhlmann, et al. Front Mol Neurosci. 2020;13:153. PMC7482583, Figure 1

LRRK2’s potential involvement in pre- and post-synaptic pathways. (A) Cartoon of a generalized presynaptic terminal showing processes in which LRRK2 has been implicated. Synaptic vesicles (SVs; large black circles), and their cycling (blue arrows) regulate the loading of neurotransmitters (small black circles), which are released by Ca2+-dependent fusion at the synaptic active zone into the synaptic cleft. SVs are retrieved by clathrin-mediated endocytosis (black triskelia), and/or bulk endocytosis, and subsequent clathrin coating/uncoating. Vesicles are recycled through endosomal intermediates back into the vesicle cycle. Various members of the Rab GTPase family, many of which are LRRK2 substrates, regulate nearly all steps of this cycle (see text), and other major molecular regulators are named, and marked, depending on the proposed LRRK2 association; putative LRRK2 kinase substrates*, physical LRRK2 binding+, and functional interactions with a mechanism to be determined∧. (i) Calcium (Ca2+) flux and buffering may be altered by pathogenic LRRK2 mutations, as LRRK2 regulates CaV2.1 voltage-gated calcium channels (Bedford et al., ), and mitochondrial homeostasis (Cherra et al., ; Verma et al., ); disruption of these processes would create downstream effects on Ca2+-dependent vesicular exocytosis. (ii) Exocytosis is dependent on numerous proteins that regulate synaptic vesicle availability, traffic, and active zone SNARE complex assembly/disassembly; N-ethylmaleimide sensitive factor (NSF; Piccoli et al., ; Belluzzi et al., ), syntaxin 1 (Piccoli et al., , ; Islam et al., ), α-syn (Bieri et al., ; MacIsaac et al., ), and snapin (Yun et al., ) have been linked to LRRK2, in addition to Rab3 (not shown), which colocalizes with α-syn and maybe an LRRK2 substrate (reviewed in Shi et al., ). (iii) Classical clathrin-mediated- and bulk-endocytosis both appear important in mature synaptic terminals (Clayton and Cousin, ; Clayton et al., ; Gross and von Gersdorff, ; Chanaday and Kavalali, ). LRRK2 is implicated in synaptic endocytosis via a functional interaction with Endophilin A (Matta et al., ; Ambroso et al., ; Arranz et al., ; Soukup et al., ), synaptojanin (Piccoli et al., ; Islam et al., ; Pan et al., ), auxilin (Nguyen and Krainc, ), and dynamin1 (Piccoli et al., ; Stafa et al., ). Early endosome formation, mediated by potential LRRK2 substrate Rab5b (Shin et al., ; Yun et al., ), is required for the transport of clathrin-dependent endosomes (reviewed in Shi et al., ). (iv) SV trafficking and recycling may involve LRRK2 in concert with VPS35 (Inoshita et al., ; Mir et al., ), Rab29 (aka Rab7L1; MacLeod et al., ), Rab10, Rab11, and Rab35 (Steger et al., ) which regulate cargo and membrane recycling from sorting endosomes back into the cycle or the endolysosomal pathway for degradation (reviewed in Taylor and Alessi, ). LRRK2 is also implicated in SV storage and mobilization through its phosphorylation/binding of synapsin-I (Beccano-Kelly et al., ; Cirnaru et al., ; Carrion et al., ; Marte et al., ; Marku et al., ). (B) Cartoon of a generalized postsynaptic structure showing processes in which LRRK2 has been implicated, and which are also regulated by numerous Rab GTPases (reviewed in Hausser and Schlett, ). While altered neurotransmitter receptor (depicted in red) composition and structural plasticity have been observed in mutant LRRK2 models (Sweet et al., ; Matikainen-Ankney et al., ), much less is known about LRRK2’s physiological role in postsynaptic processes. (i) Neurotransmitter receptors are removed from the plasma membrane by clathrin- and dynamin-mediated endocytosis (reviewed in Anggono and Huganir, ), likely involving LRRK2, Rab4, and Rab5 (Ehlers, ). (ii) As at the presynapse, VPS35 (Munsie et al., ), Rab10 (Glodowski et al., ), and Rab11 (Park et al., ) play a role in endosomal sorting and traffic of internalized receptors, thereby implicating LRRK2. (iii) LRRK2 may regulate receptor insertion into postsynaptic membranes by exocytosis via phosphorylation of NSF (Nishimune et al., ; Huang et al., ) and/or Rab8 (Gerges et al., ; Steger et al., ). (iv) LRRK2 has also been implicated in cell signaling and cytoskeletal dynamics, including altered morphology of dendritic spines (Matikainen-Ankney et al., ), functional interactions with ERM proteins (not depicted; Parisiadou et al., ) and/or protein kinase A (PKA; not depicted), which may additionally affect postsynaptic receptor expression in LRRK2 mutants (Muda et al., ; Parisiadou et al., ; Tozzi et al., ).

Automatic matches of the figure's words to Homo sapiens gene names (unchecked): LRRK2, NSF, SNAPIN, SNAR-E, VPS35
